hlk (ZFIN:ZDB-GENE-090504-2)
Organism: Danio rerio
Type: Gene Ontology causal activity model

Annotated activities:
- ZDB-GENE-090504-2 acts causally upstream of or within regulation of lymphocyte proliferation [mutant phenotype: PMID 19516274]